MntR regulon
Jonesia denitrificans DSM 20603, RegPrecise 3

Biological process: Manganese homeostasis
Effector: Manganese ion, (Mn2+)
Regulator family: DtxR
Regulator locus tag: Jden_1989, Jden_1570
Regulog: MntR - Micrococcineae
Regulator type: Transcription factor
Regulation mode: repressor
Size: 3 genes in 1 operons
Method: comparative genomics reconstruction; positions are relative to the first gene's start codon

Regulated operons:
- mtsA-mtsB-mtsC. Site: GTTCGGACTGCCGAAC at -45 (score 4.3). Genes: mtsA (Jden_0297): Manganese ABC transporter, substrate-binding protein; mtsB (Jden_0298): Manganese ABC transporter, ATP-binding protein; mtsC (Jden_0299): Manganese ABC transporter, permease protein.
